Automatic matches of the figure's words to Homo sapiens gene names (unchecked): APP, SUCLA2, NFIA, NFIB, NFIC, NFIX, ESCO1

Caption: Aβ precursor protein (APP) processing pathways and amyloid-beta (Aβ) formation. APP is processed via two pathways: non-amyloidogenic and amyloidogenic. The amyloidogenic pathway is more heavily associated with neurodegeneration, due to the formation, accumulation, and aggregation of Aβ peptides, while the non-amyloidogenic pathway predominates in healthy individuals (Tsatsanis et al., 2020). Cleavage of APP by β-secretase, gives rise to two substrates: soluble APPβ (sAPPβ) and β C-terminal fragment (CTFβ) (Selkoe et al., 1996; Wang et al., 2010). The latter is further cleaved by γ-secretase, releasing Aβ peptides that are 39–43 amino acids in length (Wang et al., 2010). Of note, although the amyloidogenic pathway is also present in healthy individuals, Aβ is successfully cleared and does not result in accumulation. Aβ, amyloid-beta peptide; AICD, APP intracellular domain; CTF, C-terminal fragment; p3, p3 peptide; sAPP, soluble APP. Created in BioRender. Speth, R. (2025) https://BioRender.com/w68c366
Paper: Cerebral amyloid angiopathy: a narrative review. Natalia Motzko Noto, et al. Front Aging Neurosci. 2025;17(NA). PMC12479547, F1
Pathway figure: AB precursor protein (APP) processing pathways and amyloid-beta (AB) formation
